Pathway figure: Interactions between BAs and Other Viruses
Paper: Interplay between Bile Acids and Intestinal Microbiota: Regulatory Mechanisms and Therapeutic Potential for Infections. Wenweiran Li, et al. Pathogens. 2024 Aug;13(8). PMC11356816, F9
Candidate Homo sapiens genes, from OCR of the figure and alias matching: BAS, TLR4, STH

Caption: Interactions between BAs and Other Viruses. (A) STH manifests antiviral activity against IVA infections through the modulation of signaling pathways, including TLR4/NF-κB; (B) CDCA demonstrates the capacity to attenuate IAV infections by inhibiting the nuclear export of vRNPs; (C) CDCA can reduce virus-induced lipid synthesis, inhibiting the replication of rotavirus; (D) CDCA activates FXR and TGR5 receptors to counteract HBV infection; (E) GCDCA enhances the virulence of norovirus through a mechanism that is not yet clarified. STH: sodium taurocholate; TLR4: Toll-like receptor 4; CDCA: chenodeoxycholic acid; vRNPs: viral ribonucleoproteins; IAV: influenza A virus; GCDCA: glycine deoxycholic acid; FXR: Farnesoid X Receptor; TGR5: Takeda G Protein-Coupled Receptor 5; HBV: hepatitis B virus
